Organism: Mus musculus
Source: miRTarBase
Content: experimentally tested microRNA to target interactions; genes are those of the organism named

Weak evidence from HITS-CLIP聽, PMID 24038734 (1):
Fem1a

microRNA: hsa-miR-4519
